Pathway figure: Predictive Study of the Active Ingredients and Potential Targets of Codonopsis pilosula for the Treatment of Osteosarcoma via Network Pharmacology
Paper: Predictive Study of the Active Ingredients and Potential Targets of Codonopsis pilosula for the Treatment of Osteosarcoma via Network Pharmacology. Yu-Bao Gong, et al. Evid Based Complement Alternat Med. 2021;2021:1480925. PMC8203350, F9

Caption: Modulation of the p53 signaling pathway by Dangshen. Targets associated with OS are in red and green, targets of Dangshen are in green, and other proteins in the pathway are in blue.
